A hypothetical pathway that may underlie vibration-induced changes in gene transcription in the prostate
Systemic effects of segmental vibration in an animal model of hand-arm vibration syndrome. Kristine Krajnak, et al. J Occup Environ Med. 2018 Oct;60(10):886-895. PMC6173648, F6

A hypothetical pathway that may underlie vibration-induced changes in gene transcription in the prostate. The blue outer circle represents a cell in the prostate and the black, inner circle is the nucleus of the cell. Vibration-induced changes in reactive oxygen species (ROS, either locally or systemically), may result in an increase the transcription of pro-inflammatory factors in the circulation, or within the cells of the prostate itself. Vibration-induced increases in ROS may also increase the transcription of runx, which in turn can stimulate vascular remodeling. Increases in pro-inflammatory factors may activate the mitogen-activated protein-kinase (MAPK) cell signaling pathway, and through phosphorylation of other cell signaling enzymes, affect the transcription of factors that regulate cell cycle or carcinogenesis such as chk1, pmel, bard1 and b-raf. Transcripts in red were increased by vibration exposure in the prostate. Black dashed arrows are hypothetical pathways by which vibration or changes in cellular processes may affect transcription within the prostate. Kinases (in grey) or grey dashed arrows are hypothetic pathways that may be activated and affect gene transcription, based upon the results of previous studies (, ).

Candidate Homo sapiens genes, from OCR of the figure and alias matching: IL16, PMEL, BARD1
Candidate Mus musculus genes, from OCR of the figure and alias matching: Il16, Pmel, Bard1
